A human network variation map (an asterisk marks a variant)

Members
  EGF-EGFR-RAS-ERK signaling pathway (N00001): EGF -> EGFR -> GRB2 -> SOS -> RAS -> RAF -> MEK -> ERK -> CCND1
  EGF-overexpression to RAS-ERK signaling pathway (N00276): EGF* -> EGFR -> GRB2 -> SOS -> RAS -> RAF -> MEK -> ERK
  TGFA-EGFR-RAS-ERK signaling pathway (N00229): TGFA -> EGFR -> GRB2 -> SOS -> RAS -> RAF -> MEK -> ERK
  TGFA-overexpression to RAS-ERK signaling pathway (N00230): TGFA* -> EGFR -> GRB2 -> SOS -> RAS -> RAF -> MEK -> ERK
  EREG-EGFR-RAS-ERK signaling pathway (N00277): EREG -> EGFR -> GRB2 -> SOS -> RAS -> RAF -> MEK -> ERK
  EREG-overexpression to RAS-ERK signaling pathway (N00278): EREG* -> EGFR -> GRB2 -> SOS -> RAS -> RAF -> MEK -> ERK
  AREG-EGFR-RAS-ERK signaling pathway (N00279): AREG -> EGFR -> GRB2 -> SOS -> RAS -> RAF -> MEK -> ERK
  AREG-overexpression to RAS-ERK signaling pathway (N00280): AREG* -> EGFR -> GRB2 -> SOS -> RAS -> RAF -> MEK -> ERK
  BPA to RAS-ERK signaling pathway (N01354): BPA -> EGFR -> GRB2 -> SOS -> RAS -> RAF -> MEK -> ERK
  Mutation-activated EGFR to RAS-ERK signaling pathway (N00014): EGFR* -> GRB2 -> SOS -> RAS -> RAF -> MEK -> ERK -> CCND1
  Mutation-activated EGFR to RAS-ERK signaling pathway (N00513): EGFR* -> GRB2 -> SOS -> RAS -> RAF -> MEK -> ERK -> CCND1
  Amplified EGFR to RAS-ERK signaling pathway (N00006): EGFR* -> GRB2 -> SOS -> RAS -> RAF -> MEK -> ERK
  EGFR-overexpression to RAS-ERK signaling pathway (N00041): EGFR* -> GRB2 -> SOS -> RAS -> RAF -> MEK -> ERK
  EGF-ERBB2-RAS-ERK signaling pathway (N00021): EGF -> (ERBB2+EGFR) -> GRB2 -> SOS -> RAS -> RAF -> MEK -> ERK
  ERBB2-overexpression to RAS-ERK signaling pathway (N00022): EGF -> (ERBB2*+EGFR) -> GRB2 -> SOS -> RAS -> RAF -> MEK -> ERK
  Amplified ERBB2 to RAS-ERK signaling pathway (N00252): EGF -> (ERBB2*+EGFR) -> GRB2 -> SOS -> RAS -> RAF -> MEK -> ERK
  PDGF-PDGFR-RAS-ERK signaling pathway (N00015): PDGF -> PDGFR -> GRB2 -> SOS -> RAS -> RAF -> MEK -> ERK
  PDGF-overexpression to RAS-ERK signaling pathway (N00016): PDGF* -> PDGFR -> GRB2 -> SOS -> RAS -> RAF -> MEK -> ERK
  Amplified PDGFR to RAS-ERK signaling pathway (N00018): PDGFR* -> GRB2 -> SOS -> RAS -> RAF -> MEK -> ERK
  KITLG-KIT-RAS-ERK signaling pathway (N00215): KITLG -> KIT -> GRB2 -> SOS -> RAS -> RAF -> MEK -> ERK
  Mutation-activated KIT to RAS-ERK signaling pathway (N00003): KIT* -> GRB2 -> SOS -> RAS -> RAF -> MEK -> ERK
  FGF-FGFR-RAS-ERK signaling pathway (N00019): FGF -> FGFR -> GRB2 -> SOS -> RAS -> RAF -> MEK -> ERK
  Amplified FGFR to RAS-ERK signaling pathway (N00020): FGFR* -> GRB2 -> SOS -> RAS -> RAF -> MEK -> ERK
  Mutation-activated FGFR3 to RAS-ERK signaling pathway (N00011): FGFR3* -> GRB2 -> SOS -> RAS -> RAF -> MEK -> ERK -> MSK1 -> MYC
  FLT3LG-FLT3-RAS-ERK signaling pathway (N00217): FLT3LG -> FLT3 -> GRB2 -> SOS -> RAS -> RAF -> MEK -> ERK
  Duplication or mutation-activated FLT3 to RAS-ERK signaling pathway (N00004): FLT3* -> GRB2 -> SOS -> RAS -> RAF -> MEK -> ERK
  IGF-IGF1R-RAS-ERK signaling pathway (N00233): IGF -> IGF1R -> GRB2 -> SOS -> RAS -> RAF -> MEK -> ERK
  IGF2-overexpression to RAS-ERK signaling pathway (N00235): IGF2* -> IGF1R -> GRB2 -> SOS -> RAS -> RAF -> MEK -> ERK
  IGF1R-overexpression to RAS-ERK signaling pathway (N00237): IGF2 -> IGF1R* -> GRB2 -> SOS -> RAS -> RAF -> MEK -> ERK
  HGF-MET-RAS-ERK signaling pathway (N00216): HGF -> MET -> GRB2 -> SOS -> RAS -> RAF -> MEK -> ERK
  HGF-overexpression to RAS-ERK signaling pathway (N00246): HGF* -> MET -> GRB2 -> SOS -> RAS -> RAF -> MEK -> ERK
  Mutation-activated MET to RAS-ERK signaling pathway (N00005): MET* -> GRB2 -> SOS -> RAS -> RAF -> MEK -> ERK -> CCND1
  Amplified MET to RAS-ERK signaling pathway (N00259): MET* -> GRB2 -> SOS -> RAS -> RAF -> MEK -> ERK
  MET-overexpression to RAS-ERK signaling pathway (N00248): MET* -> GRB2 -> SOS -> RAS -> RAF -> MEK -> ERK
  Mutation-activated MET to RAS-ERK signaling pathway (N01062): MET* -> GRB2 -> SOS -> RAS -> RAF -> MEK -> ERK
  BCR-ABL fusion kinase to RAS-ERK signaling pathway (N00002): BCR-ABL -> GRB2 -> SOS -> RAS -> RAF -> MEK -> ERK
  HCV NS5A to RAS-ERK signaling pathway (N00274): NS5A -| GRB2
  Metals to RAS-ERK signaling pathway (N01408): Metals -> ROS -> RAS -> RAF -> MEK -> ERK -> AP1
  TRK fusion kinase to RAS-ERK signaling pathway (N00009): TRK* -> RAS -> RAF -> MEK -> ERK
  Mutation-activated RET to RAS-ERK signaling pathway (N01064): RET* -> RAS -> RAF -> MEK -> ERK
  RET fusion kinase to RAS-ERK signaling pathway (N00008): RET* -> RAS -> RAF -> MEK -> ERK
  EML4-ALK fusion kinase to RAS-ERK signaling pathway (N00007): EML4-ALK -> RAS -> RAF -> MEK -> ERK -> CCND1
  KSHV K1 to RAS-ERK signaling pathway (N00160): K1 -> RAS
  HRAS-overexpression to ERK signaling pathway (N00077): HRAS* -> RAF -> MEK -> ERK -> MSK1 -> MYC
  Mutation-activated HRAS to ERK signaling pathway (N00078): HRAS* -> RAF -> MEK -> ERK -> MSK1 -> MYC
  Mutation-activated KRAS/NRAS to ERK signaling pathway (N00012): (KRAS*,NRAS*) -> RAF -> MEK -> ERK -> CCND1
  Mutation-activated BRAF to ERK signaling pathway (N00013): BRAF* -> MEK -> ERK
  P4-PR-RAS-ERK signaling pathway (N01360): P4 -> (PGR+SRC) -> GRB2 -> SOS -> RAS -> RAF -> MEK -> ERK -> CCND1
  P4/MPA to PR-RAS-ERK signaling pathway (N01361): (P4,MPA) -> (PGR+SRC) -> GRB2 -> SOS -> RAS -> RAF -> MEK -> ERK -> CCND1
  E2-ER-RAS-ERK signaling pathway (N01351): E2 -> ESR1/2 -> SRC -> RAS -> RAF -> MEK -> ERK -> CREB
  E2 to RAS-ERK signaling pathway (N01353): E2 -> ESR1/2 -> SRC -> RAS -> RAF -> MEK -> ERK -> (ESR1/2,AP1) => CHRNA9
  BPA to RAS-ERK signaling pathway (N01352): BPA -> ESR1/2 -> SRC -> RAS -> RAF -> MEK -> ERK
  ACH-CHRN-RAS-ERK signaling pathway (N01343): ACh -> CHRNA7 -> Ca2+ -> RAS -> RAF -> MEK -> ERK -> CREB
  NNK/NNN to RAS-ERK signaling pathway (N01344): (NNK,NNN) -> CHRN -> Ca2+ -> RAS -> RAF -> MEK -> ERK -> (FOS,JUN,MYC,BCL2)

Name of this map: ERK signaling (cancer)
KEGG network variation map nt06210, Homo sapiens
Category: Disease view; Cancer signaling
